cytochrome P450 family 2 subfamily J
KEGG ortholog K07418
Symbol: CYP2J
EC: 1.14.14.1, 1.14.14.73, 1.14.14.74, 1.14.14.75

Reactions catalysed:
- 15(S)-HPETE <=> 15H-11,12-EETA (R07042)
- 15(S)-HPETE <=> 11H-14,15-EETA (R07043)
- 15H-11,12-EETA + H2O <=> 11,12,15-THETA (R07044)
- 11H-14,15-EETA + H2O <=> 11,14,15-THETA (R07045)
- Arachidonate + [Reduced NADPH---hemoprotein reductase] + Oxygen <=> 19(S)-HETE + [Oxidized NADPH---hemoprotein reductase] + H2O (R07046)
- Arachidonate + Oxygen + NADPH + H+ <=> 14,15-EET + NADP+ + H2O (R07048)
- Arachidonate + Oxygen + NADPH + H+ <=> 11,12-EET + NADP+ + H2O (R07050)
- Arachidonate + Oxygen + NADPH + H+ <=> 8,9-EET + NADP+ + H2O (R07051)
- Arachidonate + Oxygen + NADPH + H+ <=> 5,6-EET + NADP+ + H2O (R07052)
- Linoleate + Oxygen + NADPH + H+ <=> 9(10)-EpOME + NADP+ + H2O (R07055)
- Linoleate + Oxygen + NADPH + H+ <=> 12(13)-EpOME + NADP+ + H2O (R07056)

Pathways:
- Arachidonic acid metabolism (map00590)
- Linoleic acid metabolism (map00591)
- Metabolic pathways (map01100)
- Serotonergic synapse (map04726)
- Inflammatory mediator regulation of TRP channels (map04750)
- Ovarian steroidogenesis (map04913)
- Lipid and atherosclerosis (map05417)

Functional classification:
- KEGG Orthology (KO) > Brite Hierarchies > Protein families: metabolism > Cytochrome P450
- Enzymes > 1. Oxidoreductases > 1.14  Acting on paired donors, with incorporation or reduction of molecular oxygen > 1.14.14  With reduced flavin or flavoprotein as one donor, and incorporation of one atom of oxygen into the other donor > 1.14.14.1  unspecific monooxygenase
- Enzymes > 1. Oxidoreductases > 1.14  Acting on paired donors, with incorporation or reduction of molecular oxygen > 1.14.14  With reduced flavin or flavoprotein as one donor, and incorporation of one atom of oxygen into the other donor > 1.14.14.73  albendazole monooxygenase (sulfoxide-forming)
- Enzymes > 1. Oxidoreductases > 1.14  Acting on paired donors, with incorporation or reduction of molecular oxygen > 1.14.14  With reduced flavin or flavoprotein as one donor, and incorporation of one atom of oxygen into the other donor > 1.14.14.74  albendazole monooxygenase (hydroxylating)
- Enzymes > 1. Oxidoreductases > 1.14  Acting on paired donors, with incorporation or reduction of molecular oxygen > 1.14.14  With reduced flavin or flavoprotein as one donor, and incorporation of one atom of oxygen into the other donor > 1.14.14.75  fenbendazole monooxygenase (4'-hydroxylating)
- Cytochrome P450 > Cytochrome P450, animal type > CYP2 family

Genes in model organisms:
- Homo sapiens (human): CYP2J2
- Mus musculus (house mouse): Cyp2j11, Cyp2j5, Cyp2j6, Cyp2j13, Cyp2j12, Cyp2j7, Cyp2j8, Cyp2j9
- Rattus norvegicus (rat): 100912642, Cyp2j10, Cyp2j3, Cyp2j16, Cyp2j4
- Danio rerio (zebrafish): cyp2p8, cyp2p7, cyp2p6, cyp2p9, cyp2p10, cyp2j20

References:
- Kikuta Y et al. A novel species of cytochrome P-450 (P-450ib) specific for the small intestine of rabbits. cDNA cloning and its expression in COS cells. J Biol Chem 266:17821-5 (1991) PMID:1717443 [CYP2J1]
- Wu S et al. Molecular cloning and expression of CYP2J2, a human cytochrome P450 arachidonic acid epoxygenase highly expressed in heart. J Biol Chem 271:3460-8 (1996) PMID:8631948 [CYP2J2]
- Wu S et al. Molecular cloning, expression, and functional significance of a cytochrome P450 highly expressed in rat heart myocytes. J Biol Chem 272:12551-9 (1997) PMID:9139707 [CYP2J3]
- Ma J et al. Mapping of the CYP2J cytochrome P450 genes to human chromosome 1 and mouse chromosome 4. Genomics 49:152-5 (1998) PMID:9570962 [CYP2J5]
- Scarborough PE et al. P450 subfamily CYP2J and their role in the bioactivation of arachidonic acid in extrahepatic tissues. Drug Metab Rev 31:205-34 (1999) doi:10.1081/DMR-100101915
